Organism: Plasmodium falciparum 3D7
Source: Malaria Parasite Metabolic Pathways (MPMP)

Roles in the map and the genes that fill them:
- 13 kda ribonucleoprotein-associated protein, putative: PF3D7_1123900
- 18S: PF3D7_1457700 (large ribosomal subunit nuclear export factor, putative)
- 40S ribosomal subunits A (EC 2.7.11.1): PF3D7_0420100 (serine/threonine protein kinase RIO2); PF3D7_1230900 (serine/threonine protein kinase RIO1, putative)
- 40S ribosomal subunits A (EC 3.1.3.16): PF3D7_1138500 (protein phosphatase 2C protein phosphatase PPM2)
- 40S ribosomal subunits A: PF3D7_1451900 (ribosome biogenesis protein TSR1, putative)
- 40S ribosomal subunits B: PF3D7_1109400 (essential nuclear protein 1, putative)
- 40S ribosomal subunits B (EC 2.1.1.183): PF3D7_1231500 (mitosis protein dim1, putative); PF3D7_1415800 (ribosomal RNA small subunit methyltransferase a1)
- 40S ribosomal subunits C: PF3D7_1109400 (essential nuclear protein 1, putative)
- 40S ribosomal subunits C (EC 2.1.1.183): PF3D7_1415800 (ribosomal RNA small subunit methyltransferase a1)
- 60S ribosomal subunits: PF3D7_0203700 (protein MAK16, putative)
- 60S ribosomal subunits A: PF3D7_0203700 (protein MAK16, putative); PF3D7_0414700 (GTP-binding protein, putative); PF3D7_0612900 (nucleolar GTP-binding protein 1, putative); PF3D7_0729400 (ribosome biogenesis protein BRX1 homolog, putative); PF3D7_0819100 (BRIX domain, putative); PF3D7_0921800 (ribosome production factor 1, putative); PF3D7_0931100 (nucleolar protein Nop52, putative); PF3D7_1028300 (rRNA-processing protein EBP2, putative); PF3D7_1028400 (ribosome biogenesis protein rpf2, putative); PF3D7_1107700 (pescadillo homolog); PF3D7_1332800 (eukaryotic translation initiation factor 6, putative); PF3D7_1405800 (ribosome biogenesis protein BOP1, putative); PF3D7_1466700 (60s ribosome subunit biogenesis protein nip7, putative)
- 60S ribosomal subunits A (EC 3.6.4.13): PF3D7_0521700 (ATP-dependent RNA helicase ddx1, putative); PF3D7_0623700 (ATP-dependent RNA helicase suv3, putative); PF3D7_0630900 (ATP-dependent RNA helicase HAS1); PF3D7_1241800 (ATP-dependent RNA helicase DBP9, putative); PF3D7_1251500 (ATP-dependent RNA helicase drs1, putative)
- 60S ribosomal subunits B: PF3D7_0819100 (BRIX domain, putative); PF3D7_1028400 (ribosome biogenesis protein rpf2, putative)
- 60S ribosomal subunits B (EC 3.6.4.13): PF3D7_1241800 (ATP-dependent RNA helicase DBP9, putative)
- 60S ribosomal subunits C: PF3D7_0506100 (60s ribosomal subunit protein L24, putative); PF3D7_0707900 (ribosomal protein S8e, putative); PF3D7_0812500 (RNA-binding protein, putative); PF3D7_1035500 (merozoite surface protein 6); PF3D7_1367600 (ribosome biogenesis protein MRT4, putative)
- 60S ribosomal subunits C (EC 2.1.1.-): PF3D7_1354300 (large subunit rRNA methyltransferase, putative)
- 60S ribosomal subunits D: PF3D7_0729400 (ribosome biogenesis protein BRX1 homolog, putative); PF3D7_0812500 (RNA-binding protein, putative); PF3D7_0921800 (ribosome production factor 1, putative); PF3D7_1028300 (rRNA-processing protein EBP2, putative); PF3D7_1035500 (merozoite surface protein 6); PF3D7_1332800 (eukaryotic translation initiation factor 6, putative)
- 60S ribosomal subunits D (EC 3.6.4.13): PF3D7_1251500 (ATP-dependent RNA helicase drs1, putative)
- 60S ribosomal subunits E: PF3D7_0716100 (protein SDA1, putative)
- 60S ribosomal subunits E (EC 3.6.4.13): PF3D7_0827000 (ATP-dependent RNA helicase DBP10, putative)
- 60S ribosomal subunits E (EC 3.6.5.1): PF3D7_1423000 (nucleolar GTP-binding protein 2, putative)
- 60S ribosomal subunits F: PF3D7_0307200 (60S ribosomal protein L7, putative); PF3D7_0707900 (ribosomal protein S8e, putative); PF3D7_1107700 (pescadillo homolog); PF3D7_1367200 (clamp domain-containing protein, putative); PF3D7_1367600 (ribosome biogenesis protein MRT4, putative); PF3D7_1405800 (ribosome biogenesis protein BOP1, putative); PF3D7_1466700 (60s ribosome subunit biogenesis protein nip7, putative)
- 60S ribosomal subunits F (EC 3.6.4.13): PF3D7_0521700 (ATP-dependent RNA helicase ddx1, putative); PF3D7_0623700 (ATP-dependent RNA helicase suv3, putative); PF3D7_0630900 (ATP-dependent RNA helicase HAS1); PF3D7_0827000 (ATP-dependent RNA helicase DBP10, putative)
- 60S ribosomal subunits F (EC 2.1.1.-): PF3D7_1230600 (RNA cytosine C(5)-methyltransferase, putative); PF3D7_1354300 (large subunit rRNA methyltransferase, putative)
- 60S ribosomal subunits G: PF3D7_0506100 (60s ribosomal subunit protein L24, putative); PF3D7_0612900 (nucleolar GTP-binding protein 1, putative)
- 90S particles A: PF3D7_0106700 (small ribosomal subunit assembling AARP2 protein asparagine and aspartate rich protein 2); PF3D7_0208200 (KRR1 small subunit processome component, putative); PF3D7_0409200 (protein SOF1, putative); PF3D7_0422700 (eukaryotic initiation factor 4A-III, putative); PF3D7_0722600 (U3 small nucleolar RNA-associated protein 7, putative); PF3D7_0801500 (nucleolar protein 10, putative); PF3D7_0802300 (periodic tryptophan protein 2, putative); PF3D7_0803100 (U3 small nucleolar RNA-associated protein 14, putative); PF3D7_0818800 (U3 small nucleolar ribonucleoprotein protein IMP4, putative); PF3D7_0825500 (protein KRI1, putative); PF3D7_0921800 (ribosome production factor 1, putative); PF3D7_1013100 (U3 small nucleolar RNA-associated protein 13, putative); PF3D7_1027100 (U3 small nucleolar ribonucleoprotein protein MPP10, putative); PF3D7_1207100 (pre-rRNA-processing protein esf1, putative); PF3D7_1217200 (multiple rna-binding domain-containing protein 1); PF3D7_1225500 (small subunit rRNA processing factor, putative); PF3D7_1226700 (U3 small nucleolar RNA-interacting protein 2, putative); PF3D7_1237600 (periodic tryptophan protein 1, putative); PF3D7_1247900 (U3 small nucleolar RNA-associated protein 11, putative); PF3D7_1352200 (U3 small nucleolar RNA-associated protein 15, putative); PF3D7_1358100 (sas10 domain-containing protein, putative); PF3D7_1404500 (rRNA biogenesis protein RRP5, putative); PF3D7_1448000 (U3 small nucleolar RNA-associated protein 12, putative); PF3D7_1461200 (U3 small nucleolar ribonucleoprotein protein IMP3, putative)
- 90S particles A (EC 3.6.4.13): PF3D7_0218400 (ATPdependent RNA helicase ddx47, putative); PF3D7_0630900 (ATP-dependent RNA helicase HAS1); PF3D7_1021500 (ATP-dependent RNA helicase ROK1, putative); PF3D7_1302700 (ATP-dependent RNA helicase dhr1, putative); PF3D7_1332700 (ATP-dependent RNA helicase DBP8, putative)
- 90S particles A (EC 2.1.1.260): PF3D7_0821500 (ribosomal RNA small subunit methyltransferase NEP1, putative)
- 90S particles A (EC 2.3.1.48): PF3D7_1020700 (histone acetyltransferase, putative)
- 90S particles A (EC 6.5.1.4): PF3D7_1471000 (RNA 3'-terminal phosphate cyclase-like protein, putative)
- 90S particles B: PF3D7_0106700 (small ribosomal subunit assembling AARP2 protein asparagine and aspartate rich protein 2); PF3D7_0208200 (KRR1 small subunit processome component, putative); PF3D7_0802300 (periodic tryptophan protein 2, putative); PF3D7_1404500 (rRNA biogenesis protein RRP5, putative)
- 90S particles B (EC 3.6.4.13): PF3D7_0527900 (ATP-dependent rna helicase ddx41, putative); PF3D7_1364300 (pre-mRNA-splicing factor ATP-dependent RNA helicase PRP16)
- 90S particles B (EC 2.1.1.260): PF3D7_0821500 (ribosomal RNA small subunit methyltransferase NEP1, putative)
- 90S particles B (EC 2.3.1.48): PF3D7_1020700 (histone acetyltransferase, putative)
- 90S particles B (EC 6.5.1.4): PF3D7_1471000 (RNA 3'-terminal phosphate cyclase-like protein, putative)
- Box C/D snoRNPs; box H/ACA snoRNPs: PF3D7_1008800 (nucleolar protein 5, putative); PF3D7_1309500 (H/ACA ribonucleoprotein complex subunit 1, putative); PF3D7_1407100 (rRNA 2'-O-methyltransferase fibrillarin, putative); PF3D7_1433000 (H/ACA ribonucleoprotein complex subunit 3, putative)
- Box C/D snoRNPs; box H/ACA snoRNPs (EC 5.4.99.-): PF3D7_1417500 (H/ACA ribonucleoprotein complex subunit 4, putative)
- essential nuclear protein 1, putative: PF3D7_1109400
- Exosome (EC 3.1.13.1): PF3D7_0615400 (ribonuclease, putative); PF3D7_1427800 (exosome complex exonuclease RRP41, putative)
- Exosome: PF3D7_1307000 (exosome complex component RRP40, putative); PF3D7_1407100 (rRNA 2'-O-methyltransferase fibrillarin, putative)
- Exosome (EC 2.7.7.56): PF3D7_1364500 (exosome complex component RRP45, putative)
- exosome complex exonuclease RRP6 (EC 3.1.13.-): PF3D7_1449700
- KRR1 small subunit processome component, putative: PF3D7_0208200
- Nuclear export factor: PF3D7_1457700 (large ribosomal subunit nuclear export factor, putative)
- nucleolar protein 56, putative: PF3D7_1118500
- protein MAK16: PF3D7_0203700 (protein MAK16, putative)
- ribosomal RNA small subunit methyltransferase a1 (EC 2.1.1.183): PF3D7_1415800
- ribosomal RNA small subunit methyltransferase a2, putative: PF3D7_1249900
- RNA exonuclease (EC 3.1.16.1): PF3D7_0209200 (exosome complex component MTR3, putative); PF3D7_1337300 (exoribonuclease, putative)
- RNA exonuclease (EC 3.1.13.1): PF3D7_0909400 (exoribonuclease, putative)
- RNAse MRP (EC 3.1.26.5): PF3D7_0627900 (ribonuclease P protein subunit p29, putative); PF3D7_1327200 (ribonuclease P protein subunit RPR2, putative)
- RNAse MRP (EC 3.1.16.1): PF3D7_1337300 (exoribonuclease, putative)
- rRNA (cytosine-C(5))-methyltransferase, putative (EC 2.1.1.-): PF3D7_1129400 (RNA (cytosine-C(5))-methyltransferase, putative)
- rRNA biogenesis protein RRP36: PF3D7_0109700
- rRNA methyltransferase (EC 2.1.1.-): PF3D7_0218300 (rRNA methyltransferase, putative); PF3D7_0622500 (RNA methyltransferase, putative); PF3D7_1429400 (rRNA (adenosine-2'-O-)-methyltransferase, putative)

Pathway name: Maturation and export of 60S and 40S ribosomal subunits

Category: Genetic Information Processing > Transcription- Biogenesis of RNA
